microRNA: mmu-miR-146a-3p
Species: Homo sapiens
Database: miRTarBase
Content: experimentally tested microRNA to target interactions; genes are those of the organism named

Repressed targets with strong evidence (1):
- TRAF6 (TNF receptor associated factor 6): qRT-PCR, Western blot; PMID 28161709, 26048146
